Curated chemical-gene interactions, Comparative Toxicogenomics Database
Organism: Homo sapiens

The compound results in decreased expression of protein:
- CCND1, NANOG, POU5F1, SOX2, TP53, TP73 (PMID 24607276)
- BCL2 (PMID 31028861)

The compound results in increased phosphorylation of protein:
- AKT1, BAD (PMID 31028861)

The compound results in increased cleavage of protein:
- CASP3 (PMID 31028861)
- PARP1 (PMID 24607276)

The compound affects the localization of protein:
- BAX (PMID 31028861)

Interactions in context:
- BAD protein affects the susceptibility to the compound (PMID 31028861)
- [BAD protein affects the susceptibility to the compound] which affects the cleavage of CASP3 protein (PMID 31028861)
- the compound results in increased activity of and results in increased cleavage of CASP3 protein (PMID 24607276)
- benzyloxycarbonylvalyl-alanyl-aspartyl fluoromethyl ketone inhibits the reaction [the compound results in increased cleavage of CASP3 protein] (PMID 24607276)
- SB 203580 inhibits the reaction [the compound results in increased cleavage of CASP3 protein] (PMID 24607276)
- benzyloxycarbonylvalyl-alanyl-aspartyl fluoromethyl ketone inhibits the reaction [the compound results in decreased expression of POU5F1 protein] (PMID 24607276)
- SB 203580 inhibits the reaction [the compound results in decreased expression of POU5F1 protein] (PMID 24607276)

Effects on cell and tissue processes:
- the compound results in increased apoptotic process, in Testis, Cell Line, Tumor (PMID 24607276, 31028861)
- the compound results in increased apoptotic process, in Skin, Cell Line, Tumor (PMID 31028861)
- [the compound results in increased apoptotic process] which affects the localization of BAX protein, in Testis, Cell Line, Tumor (PMID 31028861)
- [the compound results in increased apoptotic process] which results in decreased expression of BCL2 protein, in Testis, Cell Line, Tumor (PMID 31028861)
- [the compound results in increased apoptotic process] which results in decreased expression of NANOG protein, in Testis, Cell Line, Tumor (PMID 24607276)
- [the compound results in increased apoptotic process] which results in decreased expression of POU5F1 protein, in Testis, Cell Line, Tumor (PMID 24607276)
- [the compound results in increased apoptotic process] which results in decreased expression of SOX2 protein, in Testis, Cell Line, Tumor (PMID 24607276)
- [the compound results in increased apoptotic process] which results in increased activity of and results in increased cleavage of CASP3 protein, in Testis, Cell Line, Tumor (PMID 24607276)
- [the compound results in increased apoptotic process] which results in increased cleavage of CASP3 protein, in Testis, Cell Line, Tumor (PMID 31028861)
- [the compound results in increased apoptotic process] which results in increased cleavage of CASP3 protein, in Skin, Cell Line, Tumor (PMID 31028861)
- [the compound results in increased apoptotic process] which results in increased cleavage of PARP1 protein, in Testis, Cell Line, Tumor (PMID 24607276)
- [2-(4-morpholinyl)-8-phenyl-4H-1-benzopyran-4-one results in increased susceptibility to the compound] which results in increased apoptotic process, in Foreskin, Fibroblasts, Cell Line (PMID 31028861)
- [BAD protein affects the susceptibility to the compound] which affects apoptotic process, in Foreskin, Fibroblasts, Cell Line (PMID 31028861)
- [[BAD protein affects the susceptibility to the compound] which affects apoptotic process] which affects the cleavage of CASP3 protein, in Foreskin, Fibroblasts, Cell Line (PMID 31028861)
- the compound results in decreased cell population proliferation, in Testis, Cell Line, Tumor (PMID 24607276)
- the compound results in decreased cell population proliferation, in Mediastinum, Cell Line, Tumor (PMID 24607276)
- the compound results in decreased cell population proliferation, in HCT116 Cells (PMID 24607276)
- benzyloxycarbonylvalyl-alanyl-aspartyl fluoromethyl ketone inhibits the reaction [the compound results in decreased cell population proliferation], in Testis, Cell Line, Tumor (PMID 24607276)
- SB 203580 inhibits the reaction [the compound results in decreased cell population proliferation], in Testis, Cell Line, Tumor (PMID 24607276)
- the compound results in decreased cellular metabolic process, in Testis, Cell Line, Tumor (PMID 24607276)
- benzyloxycarbonylvalyl-alanyl-aspartyl fluoromethyl ketone inhibits the reaction [the compound results in decreased cellular metabolic process], in Testis, Cell Line, Tumor (PMID 24607276)
- SB 203580 inhibits the reaction [the compound results in decreased cellular metabolic process], in Testis, Cell Line, Tumor (PMID 24607276)
- [the compound affects mitotic cell cycle process] which results in decreased G2/M transition of mitotic cell cycle, in Testis, Cell Line, Tumor (PMID 24607276)
- the compound affects mitotic cell cycle process, in Testis, Cell Line, Tumor (PMID 24607276)
- [the compound affects mitotic cell cycle process] which results in decreased expression of CCND1 protein, in Testis, Cell Line, Tumor (PMID 24607276)
- [the compound affects mitotic cell cycle process] which results in increased mitotic G1 phase, in Testis, Cell Line, Tumor (PMID 24607276)
- the compound affects regulation of mitochondrial membrane potential, in Testis, Cell Line, Tumor, Mitochondria (PMID 31028861)
- [the compound affects regulation of mitochondrial membrane potential] which results in decreased uptake of 3,3'-dihexyl-2,2'-oxacarbocyanine, in Testis, Cell Line, Tumor, Mitochondria (PMID 31028861)
- the compound results in increased release of cytochrome c from mitochondria, in Testis, Cell Line, Tumor, Mitochondria (PMID 31028861)

Compound: (1R,3S,3aR,8bS)-3a-(4-Bromophenyl)-6,8-dimethoxy-3-phenyl-2,3,3a,8b-tetrahydro-1H-cyclopenta(b)benzofuran-1,8b-diol (MeSH C000657144)
